A human signalling or metabolic network element (an asterisk marks a variant)

[Definition]
(GPCR+GNB+GNG) -> PI3Kgamma -> PIP3 -> AKT

[Steps]
1) (GPCR+GNB+GNG) ((LPAR6, CHRM1, CHRM2, LPAR1, F2R, LPAR3, LPAR4, LPAR5, LPAR2)+(GNB1, GNB2, GNB3, GNB4, GNB5)+(GNG2, GNG3, GNG4, GNG5, GNG7, GNG8, GNG10, GNG11, GNG12, GNG13, GNGT1, GNGT2)) activates PI3Kgamma (PIK3CG+(PIK3R5, PIK3R6)).
2) PI3Kgamma leads to PIP3 (Phosphatidylinositol-3, 4, 5-trisphosphate).
3) PIP3 activates AKT (AKT1, AKT2, AKT3).

[Metabolites]
  Phosphatidylinositol-3,4,5-trisphosphate (C05981)

[Genes]
  F2R; coagulation factor II thrombin receptor (GeneID 2149)
  CHRM1; cholinergic receptor muscarinic 1 (GeneID 1128)
  CHRM2; cholinergic receptor muscarinic 2 (GeneID 1129)
  LPAR1; lysophosphatidic acid receptor 1 (GeneID 1902)
  LPAR2; lysophosphatidic acid receptor 2 (GeneID 9170)
  LPAR3; lysophosphatidic acid receptor 3 (GeneID 23566)
  LPAR4; lysophosphatidic acid receptor 4 (GeneID 2846)
  LPAR5; lysophosphatidic acid receptor 5 (GeneID 57121)
  LPAR6; lysophosphatidic acid receptor 6 (GeneID 10161)
  GNB1; G protein subunit beta 1 (GeneID 2782)
  GNB2; G protein subunit beta 2 (GeneID 2783)
  GNB3; G protein subunit beta 3 (GeneID 2784)
  GNB4; G protein subunit beta 4 (GeneID 59345)
  GNB5; G protein subunit beta 5 (GeneID 10681)
  GNG2; G protein subunit gamma 2 (GeneID 54331)
  GNG3; G protein subunit gamma 3 (GeneID 2785)
  GNG4; G protein subunit gamma 4 (GeneID 2786)
  GNG5; G protein subunit gamma 5 (GeneID 2787)
  GNG7; G protein subunit gamma 7 (GeneID 2788)
  GNG8; G protein subunit gamma 8 (GeneID 94235)
  GNG10; G protein subunit gamma 10 (GeneID 2790)
  GNG11; G protein subunit gamma 11 (GeneID 2791)
  GNG12; G protein subunit gamma 12 (GeneID 55970)
  GNG13; G protein subunit gamma 13 (GeneID 51764)
  GNGT1; G protein subunit gamma transducin 1 (GeneID 2792)
  GNGT2; G protein subunit gamma transducin 2 (GeneID 2793)
  PIK3CG; phosphatidylinositol-4,5-bisphosphate 3-kinase catalytic subunit gamma (GeneID 5294)
  PIK3R5; phosphoinositide-3-kinase regulatory subunit 5 (GeneID 23533)
  PIK3R6; phosphoinositide-3-kinase regulatory subunit 6 (GeneID 146850)
  AKT1; AKT serine/threonine kinase 1 (GeneID 207)
  AKT2; AKT serine/threonine kinase 2 (GeneID 208)
  AKT3; AKT serine/threonine kinase 3 (GeneID 10000)

The network described above: GPCR-PI3K signaling pathway
KEGG network element N01657, Homo sapiens
Type: Reference

[Network maps]
  PI3K signaling (nt06530)

[Pathways]
  PI3K-Akt signaling pathway (hsa04151)

[References]
  Lanahan SM et al. The role of PI3Kgamma in the immune system: new insights and translational implications. Nat Rev Immunol 22:687-700 (2022) PMID:35322259
  Buchanan CM et al. For Better or Worse: The Potential for Dose Limiting the On-Target Toxicity of PI 3-Kinase Inhibitors. Biomolecules 9:402 (2019) PMID:31443495
